Pathway figure: QD fluorescence modulation mechanism
Paper: Nanozyme-Driven Signal Amplification in Cancer Biosensing: Innovations Toward Precision and Point-of-Care Oncology. Victor Akpe, et al. Micromachines (Basel). 2026 May;17(5). PMC13209412, F3

Caption: QD fluorescence modulation mechanism. Advanced schematic illustrating fluorescence modulation of core-shell QDs (CdSe/ZnS) via excitation and emission pathways. Surface functionalization with biomolecules (antibodies, DNA, aptamers) enables FRET, quenching, and charge transfer interactions. These mechanisms modulate the fluorescence signal, producing measurable changes in signal output such as intensity shifts and wavelength variations for biosensor applications
